Reaction catalysed:
- oxidized coenzyme F420-(gamma-L-Glu)(n) + formate + 2 H(+) = reduced coenzyme F420-(gamma-L-Glu)(n) + CO2
Rhea reactions: oxidized coenzyme F420-(gamma-L-Glu)(n) + formate + 2 H(+) = reduced coenzyme F420-(gamma-L-Glu)(n) + CO2 (RHEA:42764)
Cofactors recorded on its proteins: [4Fe-4S] cluster (9), Zn(2+) (9), FAD (5), Mo-bis(molybdopterin guanine dinucleotide) (4)

Swiss-Prot proteins (9 in 4 organisms):
- Methanobacterium formicicum: fdhA (P06131), fdhB (P06130)
- Methanocaldococcus jannaschii (strain ATCC 43067 / DSM 2661 / JAL-1 / JCM 10045 / NBRC 100440) (Methanococcus jannaschii): fdhA (P61159), fdhB (Q60316)
- Methanococcus maripaludis (strain DSM 14266 / JCM 13030 / NBRC 101832 / S2 / LL): fdhA1 (Q6LXQ1), fdhA2 (F1SVN3), fdhB1 (Q6LXQ2), fdhB2 (F1SVF6)
- Methanothermobacter thermautotrophicus (Methanobacterium thermoformicicum): fdhB (Q50570)

This is EC 1.17.98.3, formate dehydrogenase (coenzyme F420).
Other names: coenzyme F420-dependent formate dehydrogenase; coenzyme F420 reducing formate dehydrogenase
Class: Oxidoreductases (EC 1.-.-.-) > Acting on CH or CH2 groups (EC 1.17.-.-) > With other, known, acceptors (EC 1.17.98.-)
Comments:
- The enzyme from methanogenic archaea is a involved in formate-dependent H2 production.
- Formerly EC 1.2.99.9.
